Pathway figure: An abbreviated biosynthetic pathway leading from l-tyrosine to morphine showing the initial isoquinoline alkaloid, (S)-norlaudanosoline, the change of configuration from (S)- to (R)-reticuline and the bifurcate pathway from thebaine to morphine
Paper: How human neuroblastoma cells make morphine. Chotima Boettcher, et al. Proc Natl Acad Sci U S A. 2005 Jun 14;102(24):8495-8500. PMC1150847, F5
